Automatic matches of the figure's words to Homo sapiens gene names (unchecked): ELK1, TRAF6, JAK1, TAB1, TNFRSF1B, TRAF2, HSPB1, NFKB2, MAP2K3, MAPKAPK2, RRAS2, HRAS, SRF, GRB2, JAK2, STAT3, CRP, A2M, SOCS1, SOCS3, MCL1, PIK3C2G, PIK3C3

Caption: IPA® IL-6 signaling pathway, with fold-change of gene expression observed in the hippocampus, eight hours after a two-hour period of HCA. (*molecules with multiple probes)
Paper: Inflammatory Profile in a Canine Model of Hypothermic Circulatory Arrest. Katherine Giuliano, et al. J Surg Res. ;264:260-273. PMC8222109, F1
Pathway figure: Inflammatory Profile in a Canine Model of Hypothermic Circulatory Arrest
